CGAS-STING Defense Pathway and Its Counteraction by Viruses
The cGAS-STING Defense Pathway and Its Counteraction by Viruses. Zhe Ma, et al. Cell Host Microbe. ;19(2):150-158. PMC4755325, F1

Schematic of different PRRs in the cell and the signaling pathways that are activated by each PRR. TLRs are either anchored on the cell surface or are present in endosomal compartments. TLRs utilize myeloid differentiation primary response gene 88 (MYD88) or TIR-domain-containing adapter-inducing interferon (TRIF) as an adaptor protein to recruit downstream molecules, which eventually culminate in the production of pro-inflammatory cytokines and/or type I interferon (IFN). The RLR family comprises of three receptors, RIG-I, melanoma differentiation-associated gene 5 (MDA5), and laboratory of genetics and physiology 2 (LGP2), each recognizing specific RNA ligands. RLRs signal through the adaptor protein MAVS (also called IPS-1, Cardif, VISA) located on the mitochondria to trigger the production of type I interferons together with NF-κB. NLRs are cytosolic PRRs that contain a nucleotide-binding domain (NBD), an LRR region, and an N-terminal effector which is typically a caspase activation and recruitment domain (CARD) or a pyrin domain (PYD). Several NLR proteins are members of a large complex called the inflammasome, which includes ASC and procaspase I. Inflammasome induction by a number of different PAMPs, results in the activation of IL-1β and IL-18 from pro-IL-1β and pro-IL-18, respectively. AIM2 is a non-NLR family protein which recognizes cytosolic dsDNA. Similar to NLRs, upon stimulation, AIM2 forms an inflammasome with procaspase I and ASC to induce IL-1β and IL-18.

Automatic matches of the figure's words to Homo sapiens gene names (unchecked): CGAS, AIM2, MYD88, MAVS, IRF3
